MNXR186394: reaction in the MetaNetX namespace

Reaction: (Z)-1-(glutathion-S-yl)-N-hydroxy-omega-(methylsulfanyl)hexan-1-imine (MNXM10377) + Flavin (MNXM729101) + 2 H2O (WATER) = (E)-6-(methylsulfanyl)hexanal oxime (MNXM3517) + glutathione (MNXM490899) + Reduced flavin (MNXM728242) + O2 (MNXM735438)
Not balanced or not checked.

The same reaction in each source database:
- ModelSEED rxn45608: O2 + GSH + 6-Methylthiohexanaldoxime + Reduced flavin = 2 H2O + H+ + Flavin + 6-methylthiohexylhydroximoyl-glutathione
